transmembrane protein 168
KEGG ortholog K28422
Symbol: TMEM168

[Functional classification]
* KEGG Orthology (KO) > Brite Hierarchies > Protein families: signaling and cellular processes > Transporters
* Transporters > Other transporters > Accessory factors involved in transport

[Genes in model organisms]
* Homo sapiens (human): TMEM168
* Mus musculus (house mouse): Tmem168
* Rattus norvegicus (rat): Tmem168
* Danio rerio (zebrafish): tmem168a, tmem168b

[Cross-references]
* GO: 0017080
* TC: 8.A.171.1

[References]
* Shimizu A et al. Identification of transmembrane protein 168 mutation in familial Brugada syndrome. FASEB J 34:6399-6417 (2020) doi:10.1096/fj.201902991R
